5,10,15,20-tetrakis(4-sulfonatophenyl)porphyrinato iron(III) chloride
Rattus norvegicus, Comparative Toxicogenomics Database, MeSH C466420

Interactions in context:
- 5,10,15,20-tetrakis(4-sulfonatophenyl)porphyrinato iron(III) chloride inhibits the reaction [Oxidopamine results in increased expression of BAX protein] (PMID 21397656)
- 5,10,15,20-tetrakis(4-sulfonatophenyl)porphyrinato iron(III) chloride inhibits the reaction [Oxidopamine results in decreased expression of BCL2 protein] (PMID 21397656)
- 5,10,15,20-tetrakis(4-sulfonatophenyl)porphyrinato iron(III) chloride inhibits the reaction [Oxidopamine results in increased activity of CASP3 protein] (PMID 21397656)
- 5,10,15,20-tetrakis(4-sulfonatophenyl)porphyrinato iron(III) chloride inhibits the reaction [[Oxygen deficiency co-treated with Blood Glucose deficiency] results in increased expression of HMGB1 protein] (PMID 21113057)
- [5,10,15,20-tetrakis(4-sulfonatophenyl)porphyrinato iron(III) chloride results in decreased abundance of Peroxynitrous Acid] inhibits the reaction [Oxidopamine results in increased expression of HMOX1 protein] (PMID 21397656)
- 5,10,15,20-tetrakis(4-sulfonatophenyl)porphyrinato iron(III) chloride inhibits the reaction [Oxidopamine results in increased activity of PARP1 protein] (PMID 21397656)

Effects on cell and tissue processes:
- 5,10,15,20-tetrakis(4-sulfonatophenyl)porphyrinato iron(III) chloride inhibits the reaction [[Oxygen deficiency co-treated with Blood Glucose deficiency] results in increased peptidyl-tyrosine modification], in Myocardium (PMID 21113057)
